alpha-terpineol
Aedes aegypti, Comparative Toxicogenomics Database, MeSH C016775

Effects on cell and tissue processes:
- [Piperonyl Butoxide results in increased susceptibility to alpha-terpineol] which results in decreased glutathione derivative biosynthetic process, in Tissues (PMID 22679869)
